LINC02901 (Homo sapiens): relations recorded in Comparative Toxicogenomics Database

LINC02901 is affected by Lactic Acid [PMID 30851411]; N(alpha)-methyl-L-tryptophan [PMID 31054353]; S-(1,2-dichlorovinyl)-L-cysteine [PMID 35811015]; benzo[a]pyrene [PMID 30157460]; cisplatin [PMID 27392435]; propofol [PMID 35238236]; valproic acid [PMID 25979313, 28001369].